DVU2956 regulon
Desulfovibrio vulgaris str. Miyazaki F, RegPrecise 3

Regulator family: Fis
Regulator locus tag: DvMF_1763
Regulog: DVU2956 - Desulfovibrionales
Regulator type: Transcription factor
Size: 10 genes in 2 operons
Method: comparative genomics reconstruction; positions are relative to the first gene's start codon

Regulated operons:
Operon DvMF_1771-DvMF_1772-DvMF_1773
  Site: GCGGCAACATTCTGCCGC at -39 (score 5.6)
  DvMF_1771: hypothetical protein
  DvMF_1772: Response regulator containing CheY-like receiver, AAA-type ATPase, and DNA-binding domains
  DvMF_1773: response regulator receiver sensor signal transduction histidine kinase
Operon DvMF_1764-DvMF_1765-DvMF_1766-DvMF_1767-DvMF_1768-DvMF_1769-DvMF_1770
  Sites: CCGGCAATTTGTTGCCGG at -292 (score 5.7); GCGGAAAATTTCTGCCGT at -271 (score 5.4)
  DvMF_1764: TSUP family protein
  DvMF_1765: hypothetical membrane protein
  DvMF_1766: PAS modulated sigma54 specific transcriptional regulator, Fis family
  DvMF_1767: hypothetical protein
  DvMF_1768: Signal transduction histidine kinase
  DvMF_1769: response regulator receiver protein
  DvMF_1770: hypothetical protein
